Pathway figure: Anaerobic itaconate pathway in metabolically engineered E
Paper: Metabolic engineering of the mixed-acid fermentation pathway of Escherichia coli for anaerobic production of glutamate and itaconate. Kiira S. Vuoristo, et al. AMB Express. 2015;5:61. PMC4573741, F1

Caption: Anaerobic itaconate pathway in metabolically engineered E. coli. The green bold arrows indicate the introduced pathway consisting of genes encoding citrate synthase (gltA) and aconitase (acnA) from C. glutamicum and cis-aconitate decarboxylase (cadA) from A. terreus. The red lines indicate that phosphate acetyltransferase (pta) and lactate dehydrogenase (ldhA) were deleted
